Pathway figure: Novel investigational drugs for basal cell carcinoma
Paper: Novel investigational drugs for basal cell carcinoma. Po-Lin So, et al. Expert Opin Investig Drugs. ;19(9):1099-1112. PMC3775578, F1
Possible Homo sapiens genes, matched automatically to the figure's text: SUFU, SMO, PTCH1

Caption: A. In the absence of Hh ligand, Ptch1 in the primary cilium represses Smo function, resulting in the proteolytic processing of Gli-activator (Gli1-A) (bound to SuFu, a negative regulator of Hh signaling) to Gli-repressor (Gli-R). The latter then binds to the promoters of Hh target genes to repress transcription. B. In the presence of Hh, Ptch1 translocates out of the cilium and is degraded, allowing Smo to enter the cilium and activate the Hh pathway by preventing cleavage of Gli proteins to its repressor form. Gli-A enters the nucleus and activates Hh-target gene (e.g., Gli1, Ptch1, Bcl2, FoxM1) transcription.
